Biosynthesis, hydrolysis and metabolism of glucoraphanin
Broccoli or Sulforaphane: Is It the Source or Dose That Matters?. Yoko Yagishita, et al. Molecules. 2019 Oct;24(19):3593. PMC6804255, SF1

Biosynthesis of glucoraphanin, its hydrolysis to form the isothiocyanate sulforaphane, and metabolism of sulforaphane. The highly reactive isothiocyanate sulforaphane is produced in plants as an inert precursor, the glucosinolate glucoraphanin. Its biosynthetic pathway originates from the amino acid methionine and proceeds in three stages: (i) methionine side chain elongation by two methylene groups (a); (ii) formation of the core glucosinolate structure (b); (iii) secondary modification of the glucosinolate side chain (c); Upon disruption of the plant tissue integrity, glucoraphanin comes into contact with myrosinase, which catalyzes the hydrolysis of glucoraphanin to give sulforaphane (d); In mammalian cells, sulforaphane is metabolized through the mercapturic acid pathway, and can also undergo an interconversion to erucin (e).

Candidate Homo sapiens genes, from OCR of the figure and alias matching: TH, STH, ADCY1, ADCY2, ADCY3, ADCY4, ADCY5, ADCY6, ADCY7, ADCY8, ADCY9, ADCY10, PPIG, CYP17A1, CYP19A1, CYP20A1, CYP21A2, CYP24A1, CYP39A1, TBXAS1, CYP46A1, CYP51A1, CYP1A1, CYP1A2, CYP1B1, CYP11A1, CYP11B1, CYP11B2, CYP2A13, CYP2A6, CYP2A7, CYP2B6, CYP2C18, CYP2C19, CYP2C8, CYP2C9, CYP2D6, CYP2D7, CYP2E1, CYP2F1, CYP2J2, CYP2R1, CYP2S1, CYP2U1, CYP2W1, CYP26A1, CYP26B1, CYP26C1, CYP27A1, CYP27B1, CYP27C1, CYP3A4, CYP3A43, CYP3A5, CYP3A7, CYP4A11, CYP4A22, CYP4B1, CYP4F11, CYP4F12, CYP4F2, CYP4F22, CYP4F3, CYP4F8, CYP4V2, CYP4X1, CYP4Z1, CYP7A1, CYP7B1, CYP8B1, PTGIS, BRD2, ABCC8, SLCO6A1, GSTK1, GSTA1, GSTA2, GSTA3, GSTA4, GSTA5, GSTM1, GSTM2, GSTM3, GSTM4, GSTM5, GSTO1, GSTO2, GSTP1, GSTT1, GSTT2, GSTZ1, GSTT2B, SGCG
